Reaction: CO2 (MNXM13) + pyruvate (MNXM23) + 2 NH4(+) (MNXM729302) = H(+) (MNXM1) + O-carbamoyl-L-serine (MNXM4748) + H2O (WATER)
Mass and charge balanced.

The same reaction in each source database:
- KEGG: O-Carbamoyl-L-serine + H2O <=> Pyruvate + 2 Ammonia + CO2
- MetaCyc: O-carbamoyl-L-serine + H2O + H+ => pyruvate + CO2 + 2 ammonium
- Rhea: O-carbamoyl-L-serine + H2O + H(+) = pyruvate + 2 NH4(+) + CO2
- ModelSEED: H2O + H+ + O-Carbamoyl-L-serine = CO2 + 2 NH3 + Pyruvate
- ModelSEED: H2O + H+ + O-Carbamoyl-L-serine = CO2 + Pyruvate + 2 NH4+

Names: O-carbamoyl-L-serine ammonia-lyase (decarboxylating; pyruvate-forming); O-Carbamoyl-L-serine ammonia-lyase (pyruvate-forming); O-carbamoyl-L-serine ammonia-lyase (decarboxylating; O-carbamoyl-L-serine ammonia-lyase (decarboxylating, pyruvate-forming); O-carbamoyl-L-serine ammonia-lyase (pyruvate-forming); O-carbamoyl-L-serine deaminase; R00213; carbamoyl-serine ammonia-lyase; carbamoylserine deaminase; pyruvate-forming)
EC numbers: 4.3.1.13 (carbamoyl-serine ammonia-lyase)
Source identifiers: KEGG R00213, MetaCyc CARBAMOYL-SERINE-AMMONIA-LYASE-RXN, Rhea 15445, ModelSEED rxn00158, ModelSEED rxn45632
MetaNetX MNXR106434
